A biochemical reaction

Equation
all-trans-8'-Apo-beta-carotenal + Oxygen <=> Retinal + (2E,4E,6E)-2,6-Dimethylocta-2,4,6-trienedial

Compounds
- Oxygen (C00007, O2)
- Retinal (C00376, C20H28O)
- all-trans-8'-Apo-beta-carotenal (C19728)
- (2E,4E,6E)-2,6-Dimethylocta-2,4,6-trienedial (C19729, C10H12O2)

Substrate-product pairs
- Retinal / all-trans-8'-Apo-beta-carotenal (RC00912)
- all-trans-8'-Apo-beta-carotenal / (2E,4E,6E)-2,6-Dimethylocta-2,4,6-trienedial (RC00912)

This reaction is all-trans-8'-apo-beta-carotenal:oxygen 15,15'-oxidoreductase (bond-cleaving).
KEGG reaction R09601

Enzymes
- 1.14.99.42 Transferred to (EC 1.13.11.75)

Orthologs
- all-trans-8'-apo-beta-carotenal 15,15'-oxygenase (diox1, K00464)

Cross-references
- RHEA: 26388
